# Ovarian Mucinous Adenocarcinoma
Organism: Homo sapiens
Source: DisGeNet, disease

Members (31):
AATK, ALPK1, CDK14, CDKL2, DAPK3, EPHB6, ERBB3, HCK, LRRK2, MAP3K14, MAST2, MATK, MELK, MTOR, MYLK, MYO3A, NEK10, NRBP1, ROR1, RPS6KB2, RPS6KC1, RYK, SBK1, SNRK, SPEG, TNK2, TRRAP, TTN, ULK1, WEE2, WNK4